Reaction: 2-oxospirilloxanthin (MNXM5487) + Oxidized-ferredoxins (MNXM588581) + H2O (WATER) = spirilloxanthin (MNXM5931) + Reduced-ferredoxins (MNXM681091) + O2 (MNXM735438)
Not balanced or not checked.
Compounds:
- 2-oxospirilloxanthin (MNXM5487; chebi:64792), C42H58O3, charge 0, SMILES COC(C)(C)C/C=C/C(C)=C/C=C/C(C)=C/C=C/C(C)=C/C=C/C=C(C)/C=C/C=C(C)/C=C/C=C(C)/C=C/C(=O)C(C)(C)OC
- Oxidized-ferredoxins (MNXM588581; seedM:cpd27757), Fe2S2*8, charge 6, SMILES [*][*][Fe+3]1([*][*])S[Fe+3]([*][*])([*][*])S1
- H2O (WATER; mnx:WATER), H2O, charge 0, SMILES [H]O[H]
- spirilloxanthin (MNXM5931; chebi:35328), C42H60O2, charge 0, SMILES COC(C)(C)C/C=C/C(C)=C/C=C/C(C)=C/C=C/C(C)=C/C=C/C=C(C)/C=C/C=C(C)/C=C/C=C(C)/C=C/CC(C)(C)OC
- Reduced-ferredoxins (MNXM681091; seedM:cpd28082), Fe2S2*8, charge 5, SMILES [*][*][Fe+2]1([*][*])S[Fe+3]([*][*])([*][*])S1
- O2 (MNXM735438; chebi:15379), O2, charge 0, SMILES O=O

The same reaction in each source database:
- ModelSEED: O2 + Spirilloxanthin + Reduced-ferredoxins = H2O + 2-Ketospirilloxanthin + Oxidized-ferredoxins

Names: spirilloxanthin monooxygenase; RXN-11652.c
EC numbers: 1.14.15.-
Source identifiers: ModelSEED rxn22020
MetaNetX MNXR176114
